Reaction: UTP (MNXM1101474) + thioredoxin dithiol (MNXM155) = dUTP (MNXM452) + trdox (MNXM729079) + H2O (WATER)
Not balanced or not checked.

The same reaction in each source database:
- ModelSEED: UTP + thioredoxin-dithiol = H2O + dUTP + trdox

Names: Ribonucleoside-triphosphate reductase; U38

Source identifiers: ModelSEED rxn13138
MetaNetX MNXR137379
